MNXR156573: Lipopolysaccharide with a long O-antigenconsisting of 15 repeat unitsgroup O:66 export

Reaction: Periplasmic lipopolysaccharide group O:66 with a long O antigen polysaccharide [side 1] = Periplasmic lipopolysaccharide group O:66 with a long O antigen polysaccharide [side 2]
Mass and charge balanced. Transport between compartments.

The same reaction in each source database:
- BiGG EX_LPS66__L_e (Lipopolysaccharide with a long O-antigenconsisting of 15 repeat unitsgroup O:66 export): Periplasmic lipopolysaccharide group O:66 with a long O antigen polysaccharide [model boundary] = Periplasmic lipopolysaccharide group O:66 with a long O antigen polysaccharide [extracellular]
- BiGG LPS66TL (Lipopolysaccharide with long O-antigen consisting of 25 repeat units group O:66 lpt translocase via ATP binding cassette): Periplasmic lipopolysaccharide group O:66 with a long O antigen polysaccharide [extracellular] = Periplasmic lipopolysaccharide group O:66 with a long O antigen polysaccharide [periplasm]
